# PBX1
Type: protein
Organism: Homo sapiens
Identifier: P40424
Protein name: Pre-B-cell leukemia transcription factor 1

Targets:
1. PBX1 up-regulates the activity of HOXB1 by binding. PMID 10052460
2. PBX1 up-regulates the activity of MYOD1 by binding. PMID 15149596
3. PBX1 is a component of MYOD1/SWI/SNF complex (complex). PMID 17194702
4. PBX1 increases the expression of CDH1 by transcriptional regulation. PMID 21746878
5. PBX1 increases the expression of CDKN2A by transcriptional regulation. PMID 21746878
6. PBX1 represses the expression of FGF8 by transcriptional regulation. PMID 10026229